Reaction: CO2 + O-(S-3-oxodocosanoylpantetheine-4'-phosphoryl)-L-serine residue + a soluble [acyl-carrier protein] = H(+) + a malonyl-[acp] + O-(S-eicosanoylpantetheine-4'-phosphoryl)-L-serine residue
Mass and charge balanced.
Compounds:
- CO2 (MNXM13; chebi:16526), CO2, charge 0, SMILES O=C=O
- O-(S-3-oxodocosanoylpantetheine-4'-phosphoryl)-L-serine residue (MNXM6836; chebi:87849), C36H65N3O10PS*2, charge -1, SMILES [*]N[C@@H](COP(=O)([O-])OCC(C)(C)[C@@H](O)C(=O)NCCC(=O)NCCSC(=O)CC(=O)CCCCCCCCCCCCCCCCCCC)C([*])=O
- a soluble [acyl-carrier protein] (MNXM740695; metacycM:ACP), C14H25N3O8PS*2, charge -1, SMILES [*]N[C@@H](COP(=O)([O-])OCC(C)(C)[C@@H](O)C(=O)NCCC(=O)NCCS)C([*])=O
- H(+) (MNXM1; mnx:PROTON), H, charge 1, SMILES [H+]
- a malonyl-[acp] (MNXM731939; metacycM:MALONYL-ACP), C17H26N3O11PS*2, charge -2, SMILES [*]N[C@@H](COP(=O)([O-])OCC(C)(C)[C@@H](O)C(=O)NCCC(=O)NCCSC(=O)CC(=O)[O-])C([*])=O
- O-(S-eicosanoylpantetheine-4'-phosphoryl)-L-serine residue (MNXM8318; chebi:87848), C34H63N3O9PS*2, charge -1, SMILES [*]N[C@@H](COP(=O)([O-])OCC(C)(C)[C@@H](O)C(=O)NCCC(=O)NCCSC(=O)CCCCCCCCCCCCCCCCCCC)C([*])=O

The same reaction in each source database:
- MetaCyc: a malonyl-[acp] + an arachidoyl-[acp] + H+ => a 3-oxodocosanoyl-[acp] + CO2 + a soluble [acyl-carrier protein]

Names: beta-ketoacyl-[acyl-carrier-protein] synthase I
EC numbers: 2.3.1.41 (beta-ketoacyl-[acyl-carrier-protein] synthase I)
Source identifiers: MetaCyc RXN1G-445
MetaNetX MNXR191788
